Hiat1: innate immunity interactions
Curated in InnateDB. Organism: Mus musculus.

Complex of 291 interactors (physical association; G3bp1 rna, Mug1 rna, Sepsecs rna, Kif24 rna, Rtn3 rna, Tmem210 rna, Bpifb5 rna, Bcas1 rna, Mamld1 rna, 4933411K16Rik rna, Mfge8 rna, Tead3 rna, Cope rna, P4htm rna, Dnttip1 rna, Rab11fip2 rna, Dnajc10 rna, Src rna, Fbxo28 rna, Fstl4 rna, Mrpl15 rna, Zc3h10 rna, Mob3b rna, Mt4 rna, Bdkrb1 rna, Hmox1 rna, 6030452D12Rik rna, Ubr3 rna, Ikbke rna, Ctnna1 rna, Dcaf7 rna, Kndc1 rna, Camk1g rna, Dcaf5 rna, Hira rna, Ranbp2 rna, Kpnb1 rna, Mink1 rna, BC025446 rna, 1700019G17Rik rna, Ddx17 rna, Taar9 rna, Pgf rna, Mapk8ip2 rna, Rps2 rna, Slc25a4 rna, Chid1 rna, Slc25a1 rna, Pycrl rna, Tmprss3 rna, Gm6460 rna, Draxin rna, Tnxb rna, Fus rna, Rangap1 rna, Stk17b rna, Gtpbp6 rna, Fgfr4 rna, Miox rna, 2310061C15Rik rna, Tnrc6c rna, Nlrc5 rna, Epn1 rna, Dlst rna, Neu1 rna, Asb13 rna, Rere rna, Luc7l2 rna, Srsf1 rna, Ccnc rna, Ebf4 rna, Chd4 rna, Mknk2 rna, Hadh rna, Scarf2 rna, 2310036O22Rik rna, Acsf2 rna, Cxcr4 rna, Ddi2 rna, Mtch2 rna, Zfp692 rna, Ifngr2 rna, March6 rna, Rundc3a rna, Snhg3 rna, Kpna2 rna, Sox15 rna, BC005537 rna, Hdac10 rna, Pcsk7 rna, Npm3 rna, Pfkl rna, Gabarap rna, Serpina10 rna, Ddx51 rna, Sdk2 rna, Csnk1g2 rna, Pi4ka rna, Rnf115 rna, Sumo3 rna, Gnpat rna, Masp2 rna, Tbrg4 rna, Vamp2 rna, Sdf2l1 rna, Alg9 rna, Cth rna, Parvg rna, Tssk5 rna, Sh3rf1 rna, Zranb2 rna, Sec24c rna, Recql5 rna, Psmd6 rna, Parl rna, Rsl24d1 rna, Rnf5 rna, Mdn1 rna, Rab4b rna, Rexo1 rna, Thumpd3 rna, Atp13a2 rna, Pou2af1 rna, Timm23 rna, Chd3 rna, Tmbim6 rna, Ifrd2 rna, Srsf5 rna, Gnas rna, Smg5 rna, Hnrnpab rna, Mal rna, Pex19 rna, Srpr rna, Rnf4 rna, Olfr1163 rna, Traf2 rna, Bap1 rna, Aspa rna, Shisa5 rna, Acaca rna, Ddx50 rna, Olfr684 rna, Rbx1 rna, Coq6 rna, Dtnb rna, Eif4g1 rna, Morc2a rna, Opn5 rna, Anapc2 rna, Lrrc33 rna, Rabggtb rna, Pdia6 rna, Tcf3 rna, Glt8d1 rna, Wdr61 rna, Inhbb rna, Adnp2 rna, Ilf3 rna, Ubp1 rna, Ranbp3 rna, R3hdm1 rna, Mcm7 rna, Xrn2 rna, Hiat1 rna, Mcm4 rna, Pa2g4 rna, P2rx4 rna, Dand5 rna, Slc29a1 rna, Elovl1 rna, Ccna2 rna, Rbm38 rna, Dtymk rna, Appbp2 rna, ORF61 rna, Mef2d rna, Mkrn1 rna, Tkt rna, Ddx49 rna, Dgkz rna, Amy1 rna, Nat10 rna, Ankzf1 rna, Cabin1 rna, Ptp4a2 rna, Lactb2 rna, Pml rna, Imp3 rna, Polr2d rna, Bst2 rna, Emd rna, 2010204K13Rik rna, D4Wsu53e rna, Lrrc71 rna, Rcl1 rna, Arhgap23 rna, Ahcy rna, Bhlhe40 rna, Cyb5r1 rna, Bag3 rna, Ivns1abp rna, Lphn1 rna, Ak2 rna, Spcs3 rna, Tug1 rna, Nedd8 rna, B4galt1 rna, Pitpnm2 rna, 2410001C21Rik rna, Actc1 rna, Rasal1 rna, Rnf123 rna, TDPOZ1 rna, 1300001I01Rik rna, Xrcc6bp1 rna, Rer1 rna, Cyb5b rna, Pcnp rna, Stmn1 rna, Nup62 rna, Gna11 rna, Ncapd2 rna, Dpp7 rna, Vipas39 rna, Arfgap1 rna, Cd72 rna, Mll2 rna, Klhdc2 rna, Mll3 rna, Rmnd1 rna, 2810008D09Rik rna, Wdr77 rna, Slc35c2 rna, Tlk2 rna, Pdcd6 rna, Irf3 rna, Rgl2 rna, Rrnad1 rna, Clk1 rna, BC005624 rna, Zcchc17 rna, Fermt3 rna, Dync1li1 rna, Ing4 rna, Ace rna, Mettl22 rna, Tef rna, Dnaja3 rna, Pafah1b3 rna, Pdcd11 rna, Atp2a1 rna, Sall1 rna, Ctsa rna, Atg4d rna, Rbm6 rna, Slc25a12 rna, Psmb7 rna, Dctn2 rna, Ino80 rna, Chtop rna, Fbxl3 rna, Bmi1 rna, Csnk1d rna, Arl1 rna, Clcn4-2 rna, Tuba3a rna, Oxct1 rna, Trim25 rna, Tbc1d23 rna, Pnp rna, Mbtd1 rna, Trim11 rna, Akt3 rna, Kif1c rna, Prpsap1 rna, Smap2 rna, Larp1 rna, Olfr456 rna, Supt4h1 rna, Spata2 rna, Uhrf1bp1l rna, Sae1 rna). rna immunoprecipitation, B cell, spleen, PMID 23553835